MMGT1 (Homo sapiens): relations recorded in Comparative Toxicogenomics Database
This database curates links between chemicals and genes. Its gene-to-gene pairs are inferred by rule, often only because both genes are linked to the same chemical, so the cited papers may not show a direct effect.

MMGT1 has its expression controlled by INS [PMID 28628672].
MMGT1 is affected by 3-isobutyl-1-methyl-7H-xanthine [PMID 28628672]; FR900359 [PMID 37730182]; Gold [PMID 25523186]; N(alpha)-methyl-L-tryptophan [PMID 31054353]; all-trans-retinoic acid [PMID 33167477]; benzo[a]pyrene [PMID 27901495]; bisphenol F [PMID 28628672]; caffeine [PMID 35688186]; cyclosporin A [PMID 25562108]; dexamethasone [PMID 28628672]; doxorubicin [PMID 29803840]; hydroquinone O-beta-D-glucopyranoside [PMID 17103032]; indometacin [PMID 28628672]; ivermectin [PMID 32959892].